RORA-AS1 (Homo sapiens): relations recorded in Comparative Toxicogenomics Database

RORA-AS1 is affected by Lactic Acid [PMID 30851411]; S-(1,2-dichlorovinyl)-L-cysteine [PMID 35811015]; lipopolysaccharide [PMID 35811015].